Target: TET2
Organism: Homo sapiens
Identifier: Q6N021
Protein name: Methylcytosine dioxygenase TET2

Regulation collected from pathway and interaction resources:
1. JAK2 (Tyrosine-protein kinase JAK2) activates TET2 [PhosphoSite, REACH, SIGNOR, Sparser; PMID 30944118, 31101629, 33048426, 33085059]
2. PRKAA1 (5'-AMP-activated protein kinase catalytic subunit alpha-1) activates TET2 [PhosphoSite, SIGNOR, Sparser, iPTMnet; PMID 31901078, 30022161, 31164154, 33520997]
3. PRKAA1+PRKAA2+PRKAB1+PRKAB2+PRKAG1+PRKAG2+PRKAG3 complex activates TET2 [SIGNOR; PMID 30022161, 31900833]
4. FGFR3 (Fibroblast growth factor receptor 3) inhibits TET2 [PhosphoSite, REACH, SIGNOR; PMID 33097695]
5. MAP2K1 (Dual specificity mitogen-activated protein kinase kinase 1) activates TET2 [SIGNOR; PMID 38461173]
6. PRKAG2 (5'-AMP-activated protein kinase subunit gamma-2) acts on TET2 [SIGNOR; PMID 30022161]
7. AR (Androgen receptor) regulates transcription of TET2 [HTRIdb; PMID 20610535]
8. FOXP3 (Forkhead box protein P3) regulates transcription of TET2 [HTRIdb; PMID 20554955]
9. GATA3 (Trans-acting T-cell-specific transcription factor GATA-3) induces transcription of TET2 [DoRothEA-A, HTRI, HTRIdb, PAZAR, DoRothEA confidence A; PMID 19559773]
10. POU5F1 (POU domain, class 5, transcription factor 1) induces transcription of TET2 [ExTRI, NTNU.Curated, Pavlidis2021; PMID 23254757]
11. hsa-miR-22-3p targets the mRNA of TET2 [miRTarBase; PMID 23827711, 23830207]
12. hsa-miR-29a-3p targets the mRNA of TET2 [miRTarBase; PMID 23820384, 26404510]
13. hsa-miR-29b targets the mRNA of TET2 [miRTarBase; PMID 24120864, 26404510]
14. hsa-miR-101-3p targets the mRNA of TET2 [miRTarBase; PMID 24120864]
15. hsa-miR-125b targets the mRNA of TET2 [miRTarBase; PMID 24120864]
16. hsa-miR-26a-5p targets the mRNA of TET2 [miRTarBase; PMID 24114270]
17. hsa-miR-29c targets the mRNA of TET2 [miRTarBase; PMID 24120864]
18. hsa-miR-7-5p targets the mRNA of TET2 [miRTarBase; PMID 24120864]
19. Small molecules without a cited paper, each acts on TET2: 135565082, 23725625, 3062316, 31703, 3657, 42611257, 71481097, 9444 [CancerDrugsDB]
20. Phosphorylation at Ser99 by PRKAA1 [PhosphoSite, SIGNOR, Sparser; PMID 30022161, 31164154, 33520997]; PRKAG2 [SIGNOR; PMID 30022161]
21. Phosphorylation at Ser1107 by MAP2K1 [SIGNOR; PMID 38461173]
22. Phosphorylation at Tyr1902 by FGFR3 [PhosphoSite, REACH, SIGNOR; PMID 33097695]
23. Phosphorylation at Tyr1939 by JAK2 [PhosphoSite, REACH, SIGNOR, Sparser; PMID 30944118, 31101629, 33048426, 33085059]
24. Phosphorylation at Tyr1964 by JAK2 [PhosphoSite, SIGNOR; PMID 30944118]

Intercellular roles and location: intracellular
SIGNOR pathways: Acute Myeloid Leukemia